# HPr

Organism: Enterococcus casseliflavus
Source: iPTMnet
Note: the organism is that of the substrates

Substrates (phosphorylation sites) (1):
- glpK (glycerol kinase GlpK): H232 (UniProt); PMID 9162046
